ATP + dTDP = ADP + dTTP ( Pyrimidine Nucleotides and Nucleosides metabolism )

Organism: Homo sapiens
Source: INOH (Pathway Commons 12) MI0031391

Steps:

(1) Phosphorylation
ADP + dTTP <=> ATP + dTDP
Location: cell
Catalysed by: NME4 | NME7 | NME6 | NME5 | NME1 | NME2 | NME3

Participating genes (7): NME1, NME2, NME3, NME4, NME5, NME6, NME7